Ortholog: acetylgalactosaminyl-O-glycosyl-glycoprotein beta-1,3-N-acetylglucosaminyltransferase
KEGG ortholog K00739
Symbol: B3GNT6
EC: 2.4.1.147

Reactions catalysed
- UDP-N-acetyl-D-glucosamine + Tn antigen <=> UDP + G00028 (R05909)

Pathways
- Mucin type O-glycan biosynthesis (map00512)
- Metabolic pathways (map01100)

Modules
- O-glycan biosynthesis, mucin type core (M00056)

Functional classification
- KEGG Orthology (KO) > Brite Hierarchies > Protein families: metabolism > Glycosyltransferases
- Enzymes > 2. Transferases > 2.4  Glycosyltransferases > 2.4.1  Hexosyltransferases > 2.4.1.147  acetylgalactosaminyl-O-glycosyl-glycoprotein beta-1,3-N-acetylglucosaminyltransferase
- Glycosyltransferases > Glycan extension > Type 2 chain/Poly-N-acetyllactosamine
- Glycosyltransferase reactions [br08203.html] > N-Acetylglucosaminyltransferase reactions

Genes in model organisms
- Homo sapiens (human): B3GNT6
- Mus musculus (house mouse): B3gnt6
- Rattus norvegicus (rat): B3gnt6

Cross-references
- GO: 0047224
- CAZy: GT31

References
- Iwai T et al. Molecular cloning and characterization of a novel UDP-GlcNAc:GalNAc-peptide beta1,3-N-acetylglucosaminyltransferase (beta 3Gn-T6), an enzyme synthesizing the core 3 structure of O-glycans. J Biol Chem 277:12802-9 (2002) doi:10.1074/jbc.M112457200
